Compound: 3'-Phosphopolynucleotide
KEGG compound C03463

[Properties]
- Formula: C10H18O13P2R2(C5H8O6PR)n

[Reactions]
- 3'-Phosphopolynucleotide + H2O <=> Polynucleotide + Orthophosphate (R02248, EC 3.1.3.32)

[Comment]
- Generic compound in reaction hierarchy

[Cross-references]
- PubChem: 6283
